# Daxx (Fas death domain-associated protein)

Organism: Mus musculus
Source: PhosphoSitePlus regulatory sites

Modified sites with a known effect (1):
- S669 phosphorylation: TSVQPMPsPPLASVA | function: activity, induced | note: Phosphorylation of S669 may downregulate Daxx-mediated transcriptional repression. | PMID 12529400

Protein type: Apoptosis; Nuclear receptor co-regulator; Nucleolus; Transcription, coactivator/corepressor
UniProt: O35613
